3-oxoadipate-enol-lactone (cpd02255) in ModelSEED biochemistry

formula C6H4O4, charge -2, mass 141.0; SMILES O=C([O-])Cc1ccc([O-])o1; InChIKey HMXOAHNQRLESSS-UHFFFAOYSA-L

Synonyms: (4,5-dihydro-5-oxofuran-2-yl)-acetate; (5-oxo-4,5-dihydrofuran-2-yl)acetate; 2,3-dihydro-2-oxofuran-5-acetate; 2-Oxo-2,3-dihydrofuran-5-acetate; 2-oxo-2,3-dihydrofuran-5-acetate; 3-Oxoadipate enol-lactone; 3-oxoadipate enol lactone; 4,5-Dihydro-5-oxofuran-2-acetate

KEGG C03586; MetaCyc 3-OXOADIPATE-ENOL-LACTONE; ChEBI 58425; BiGG 5odhf2a

Formed in:
- 4-Carboxymuconolactone => CO2 + 3-oxoadipate-enol-lactone (rxn02483, EC 4.1.1.44)
- Muconolactone => H+ + 3-oxoadipate-enol-lactone (rxn02971, EC 5.3.3.4)
- mucolactone <=> H+ + 3-oxoadipate-enol-lactone (rxn12679, EC 5.3.3.4)
- (S)-5-Oxo-2,5-dihydrofuran-2-acetate => H+ + 3-oxoadipate-enol-lactone (rxn15642, EC 5.3.3.4)
Consumed in:
- H2O + 3-oxoadipate-enol-lactone <=> 3-Oxoadipate (rxn02144, EC 3.1.1.24)